# Pimethixene (INN)
KEGG drug D07406
Also called: Calmixene (TN)

Properties
- Formula: C19H19NS
- Exact mass: 293.1238
- Mol weight: 293.43

Efficacy
- Antiallergic, Antianxiety, Sedative-hypnotic, H1 receptor antagonist

Targets
- HRH1

Pathways of the targets
- Neuroactive ligand-receptor interaction (hsa04080)
- Inflammatory mediator regulation of TRP channels (hsa04750)

Interactions
- Drug interaction

Class
- Neuropsychiatric agent
- DG01491  Muscarinic cholinergic receptor antagonist
- Anti-allergic agent
- DG01557  Histamine receptor antagonist
- DG01482  Histamine receptor H1 antagonist

Classification
- Anatomical Therapeutic Chemical (ATC) classification > R RESPIRATORY SYSTEM > R06 ANTIHISTAMINES FOR SYSTEMIC USE > R06A ANTIHISTAMINES FOR SYSTEMIC USE > R06AX Other antihistamines for systemic use > R06AX23 Pimethixene
- Drug groups > Neuropsychiatric agent > DG01491  Muscarinic cholinergic receptor antagonist
- Drug groups > Anti-allergic agent > DG01557  Histamine receptor antagonist > DG01482  Histamine receptor H1 antagonist
- Target-based classification of drugs > G Protein-coupled receptors > Rhodopsin family > Histamine > HRH1

Comment
- ATC code: R06AX23

Cross-references
- CAS: 314-03-4
- PubChem: 51091742
- LigandBox: D07406
- NIKKAJI: J11.609B
